Regulatory effect of traditional Chinese medicines on signaling pathways of process from chronic atrophic gastritis to gastric cancer
Regulatory effect of traditional Chinese medicines on signaling pathways of process from chronic atrophic gastritis to gastric cancer. Xinnan Liu, et al. Chin Herb Med. 2022 Jan;14(1):5-19. PMC9476726, F3

Interaction of key factors upstream and downstream in PI3K/AKT signaling pathway.

Text mining of the figure suggests these Homo sapiens genes: MTOR, PTEN, EGFR, EGF, PDK1, PDK2, BAD
